AAT is involved in the regulation of the cell signaling pathways and the pathogenesis of disease
α‑1 Antitrypsin is a potential target of inflammation and immunomodulation (Review). Tiantian Wang, et al. Mol Med Rep. 2025 Apr;31(4). PMC11881679, F2

AAT is involved in the regulation of the cell signaling pathways and the pathogenesis of disease. AAT is involved in four main signaling pathways. (A) LPS binds to the ligand TLR4 and induces the release of cellular inflammatory factors due to the TLR signaling pathway. By contrast, AAT inhibits membrane TLR4 levels and IκBα phosphorylation, thereby reducing the release of cellular inflammatory factors. Tak1-tab1/2 is a protein kinase complex. TARF6 activates TAK1 kinase, TAK1 protein phosphorylates Mkk4/7, and MKK4/7 activates the JNK pathway by double-phosphorylating the JNK TPY domain. Eventually, inflammatory factors are produced. AAT inhibits the phosphorylation of MKK4/7, thereby inhibiting the production of inflammatory factors. (B) TNF-α binds to the receptor TNFR1 and induces the release of cellular inflammatory factors due to the NF-κB signaling pathway. AAT reduces TNFR1 levels and inhibits IκBα phosphorylation, thereby inhibiting the production of inflammatory factors. (C) STS binds to the receptor RTK/GPCR and induces the Akt signaling pathway. AAT blocks apoptosis induced by STS. (D) STS binds to receptor RTKs and induces the MAPK signaling pathway. AAT blocks the phosphorylation of ERK1/2 and P90RSK by STS, thereby inhibiting apoptosis. The figure was drawn using Adobe Illustrator 2024 (Adobe Systems, Inc.) and WPS Office Presentation (Beijing Kingsoft Office Software Co.; http://www.wps.com) software. AAT, α-1 antitrypsin; LPS, lipopolysaccharide; TLR, toll-like receptor; TAK1-TAB1/2, transforming growth factor-β activated kinase 1-TAK binding proteins 1/2; TNF-α, tumor necrosis factor-α; STS, staurosporine; RTK, receptor tyrosine kinase; GPCR, G protein-coupled receptor; P90RSK, 90 kDa ribosomal s6 kinases; MKK4/7, mitogen kinase kinase 4/7; MyD88, myeloid differentiation primary response 88; IRAK, IL-1 receptor associated kinase; TRAF, tumor necrosis factor receptor-associated factor; FADD, fas-associating protein with a novel death domain; TRAD, tumor necrosis factor receptor-associated death domain protein; RIP, receptor-interacting protein; P50, NF-κB1; PIP3, phosphatidylinositol-3,4,5-trisphosphate; PDK1, pyruvate dehydrogenase kinase 1; Bim, bcl-2 interacting mediator of cell death; GRB, growth factor receptor-bound protein; SOS, son of sevenless protein; GTP, GTP binding protein; CXCL, C-X-C motif chemokine ligan

Candidate Homo sapiens genes, from OCR of the figure and alias matching: LPSA, MYD88, STS, TRAF2, GRB2, IRAK4, FADD, TRAF6, TAB2, TAB3
